# Rv0494 regulon

Organism: Mycobacterium tuberculosis H37Rv
Source: CoryneRegNet 7

Activated targets (2):
- Rv2514c, hypothetical protein: site GTCGGGTCAATGGAC, experimental (Minch et al. 2015), PMID 25581030
- Rv0494, HTH-type transcriptional regulator: site TGGTTGAGCCAATGAACCA, experimental (Minch et al. 2015), PMID 25581030

Repressed targets (5):
- icl1 (Rv0467), isocitrate lyase: site GGTTGGTCGACC, experimental (Minch et al. 2015), PMID 25581030
Operon starting at Rv0492c
  - Rv0493c, hypothetical protein: site TCGACGCGGT, experimental (Minch et al. 2015), PMID 25581030
- Rv1632c, hypothetical protein: site TCGAGTTCTTCGGCG, experimental (Minch et al. 2015), PMID 25581030
Operon starting at Rv3093c
  - Rv3094c, hypothetical protein: site AGTTGGTGGACCA, experimental (Minch et al. 2015), PMID 25581030
- Rv3786c, hypothetical protein: site GTCGAGTTCCTCA, experimental (Minch et al. 2015), PMID 25581030

Regulator gene: HTH-type transcriptional regulator
